Organisms with evidence: Bacillus subtilis, Escherichia coli K-12 substr. MG1655, Paenibacillus popilliae
Source: MetaCyc

Reaction steps:
1. α,α-trehalose 6-phosphate + H2O => D-glucopyranose 6-phosphate + D-glucopyranose (EC 3.2.1.93)
   enzyme: trehalose-6-phosphate hydrolase [Bacillus subtilis], encoded by treA (BSU07810); activated by α,α-trehalose (allosteric); inhibited by D-fructose (competitive), D-mannitol (competitive), β-D-glucopyranose (competitive); located in cytosol
   enzyme: trehalose-6-phosphate hydrolase [Escherichia coli], encoded by treC (b4239); located in cytosol
2. D-glucopyranose + ATP => D-glucopyranose 6-phosphate + ADP + H+ (EC 2.7.1.1, 2.7.1.2)
   enzyme: glucokinase [Streptococcus mutans], encoded by glk (Q8DVE8); activated by Co2+ (allosteric), Mn2+ (allosteric); inhibited by β-D-glucose 6-phosphate (competitive), ADP (noncompetitive)
   enzyme: D-glucopyranose 6-kinase [Homo sapiens], encoded by HK3 (P52790), HK1 (P19367); located in membrane
   enzyme: glucokinase [Escherichia coli], encoded by glk (b2388); inhibited by D-glucosamine, phosphoenolpyruvate (competitive); located in cytosol
   enzyme: hexokinase [Arabidopsis thaliana], encoded by HXK2 (At2g19860), HXK1 (At4g29130)
   enzyme: glucokinase [Saccharomyces cerevisiae], encoded by GLK1 (YCL040W)
   enzyme: glucokinase [Thermotoga maritima], encoded by glk (TM_1469); activated by Co2+ (allosteric), Mn2+ (allosteric), Mg2+ (allosteric)
   enzyme: ATP:D-glucose 6-phosphotransferase [Nicotiana tabacum], encoded by Hxk2 (Q6Q8A5); located in chloroplast stroma
   enzyme: D-glucopyranose 6-kinase [Homo sapiens], encoded by HK2 (P52789); located in mitochondrial outer membrane
   enzyme: α-D-glucopyranose 6-kinase [Homo sapiens], encoded by HK2 (P52789); located in mitochondrial outer membrane
   enzyme: glucokinase [Homo sapiens], encoded by GCK (P35557)
   enzyme: α-D-glucopyranose 6-kinase [Homo sapiens], encoded by HK3 (P52790), HK1 (P19367); located in membrane
   enzyme: glucokinase [Giardia intestinalis], encoded by GL50803_8826 (E2RU42); inhibited by ADP (competitive), β-D-glucose 6-phosphate (competitive)
   enzyme: glucokinase [Bacillus subtilis], encoded by glcK (BSU24850); located in cytosol

Genes (13): treA, treC, glk, HK3, HK1, HXK2, GLK1, Hxk2, HK2, GCK, GL50803_8826, HXK1, glcK

This is the pathway trehalose degradation I (low osmolarity)

Identifier: TREDEGLOW-PWY
Pathway class: Trehalose Degradation
Linked pathways: β-D-glucose 6-phosphate -> glycolysis I (from glucose 6-phosphate); D-glucopyranose 6-phosphate -> glycolysis I (from glucose 6-phosphate)
Expected taxonomic range: Bacteria
Key reactions: trehalose-6-phosphate hydrolase
References: PMID 4369400, 7651129, 7608078, 8083158

Summary:
There are several alternative pathways for the degradation of trehalose. Depending on the organism, trehalose may enter the cell either through a permease, in which case it remains unmodified, or it may be transported by a phosphotransferase system (PTS), resulting in the phoshorylated trehalose-6-phosphate form. Degradation then proceeds by different mechanisms: Unmodified trehalose may be degraded by a hydrolyzing trehalase (see trehalose degradation II (trehalase)), or it may be split by the action of a trehalose phosphorylase (see trehalose degradation IV and trehalose degradation V). Likewise, trehalose-6-phosphate may be either hydrolyzed by trehalose-6-phosphate hydrolase (see trehalose degradation I (low osmolarity)) or it could be attacked by a trehalose-6-phosphate phosphorylase (see trehalose degradation III).

Trehalose degradation utilizing a trehalose-6-phosphate is found in many bacteria. It was studied extensively in the Gram-negative bacterium Escherichia coli (under conditions of low osmolarity). However, it has also been demonstrated in some Gram-positive bacteria, including Paenibacillus popilliae and Bacillus subtilis [PMID 4369400, 7651129].

While Escherichia coli only synthesizes trehalose under conditions of high osmolarity, it can degrade the sugar under conditions of both low and high osmolarity. In fact, Escherichia coli can grow with trehalose as the sole carbon source. Different pathways are employed under different osmolarity conditions.

Since no trehalose biosynthesis is happening in low osmolarity conditions, the only source of trehalose is external supply. Trehalose is imported into the cell by a PTS system for trehalose, which is composed of the EIIAGlc of the glucose-PTS, and a trehalose-specific EIITre, encoded by the treB gene. Trehalose is phosphorylated during the transport and enters the cytoplasm as trehalose-6-phosphate.

The resulting trehalose-6-phosphate is then hydrolyzed by trehalose-6-phosphate hydrolase, which is encoded by the treC gene, yielding glucose and glucose-6-phosphate. The free glucose is phosphorylated further by glucokinase into a second molecule of glucose-6-phosphate, and both glucose-6-phosphate moieties enter glycolysis [PMID 7608078, 8083158].
